Signaling by Ephrin
Organism: Homo sapiens
Source: CellPhoneDB v5

Ligand -> receptor pairs (+ joins subunits):
EFNA2 -> EPHA1 (ligand-receptor; PMID 15114347)
EFNA2 -> EPHA2 (ligand-receptor; PMID 15114347)
EFNA2 -> EPHA3 (ligand-receptor; PMID 15114347)
EFNA2 -> EPHA8 (ligand-receptor; PMID 15114347)
EFNA2 -> EPHA5 (ligand-receptor; PMID 15114347)
EFNA2 -> EPHA4 (ligand-receptor; PMID 15114347)
EFNA2 -> EPHA7 (ligand-receptor; PMID 15114347)
EFNA1 -> EPHA1 (ligand-receptor; PMID 15114347)
EFNA1 -> EPHA2 (ligand-receptor; PMID 15114347)
EFNA1 -> EPHA3 (ligand-receptor; PMID 15114347)
EFNA1 -> EPHA8 (ligand-receptor; PMID 15114347)
EFNA1 -> EPHA5 (ligand-receptor; PMID 15114347)
EFNA1 -> EPHA4 (ligand-receptor; PMID 15114347)
EFNA1 -> EPHA7 (ligand-receptor; PMID 15114347)
EFNA3 -> EPHA1 (ligand-receptor; PMID 15114347)
EFNA3 -> EPHA2 (ligand-receptor; PMID 15114347)
EFNA3 -> EPHA3 (ligand-receptor; PMID 15114347)
EFNA3 -> EPHA8 (ligand-receptor; PMID 15114347)
EFNA3 -> EPHA5 (ligand-receptor; PMID 15114347)
EFNA3 -> EPHA4 (ligand-receptor; PMID 15114347)
EFNA3 -> EPHA7 (ligand-receptor; PMID 15114347)
EFNA4 -> EPHA1 (ligand-receptor; PMID 15114347)
EFNA4 -> EPHA2 (ligand-receptor; PMID 15114347)
EFNA4 -> EPHA3 (ligand-receptor; PMID 15114347)
EFNA4 -> EPHA8 (ligand-receptor; PMID 15114347)
EFNA4 -> EPHA5 (ligand-receptor; PMID 15114347)
EFNA4 -> EPHA4 (ligand-receptor; PMID 15114347)
EFNA4 -> EPHA7 (ligand-receptor; PMID 15114347)
EFNB2 -> EPHB6 (ligand-receptor; PMID 15114347)
EFNB2 -> EPHB2 (ligand-receptor; PMID 15114347)
EFNB2 -> EPHB3 (ligand-receptor; PMID 15114347)
EFNB2 -> EPHB4 (ligand-receptor; PMID 15114347)
EFNB2 -> EPHB1 (ligand-receptor; PMID 15114347)
EFNB2 -> EPHA4 (ligand-receptor; PMID 15114347)
EFNA5 -> EPHA1 (ligand-receptor; PMID 15114347)
EFNA5 -> EPHA2 (ligand-receptor; PMID 15114347)
EFNA5 -> EPHA3 (ligand-receptor; PMID 15114347)
EFNA5 -> EPHA8 (ligand-receptor; PMID 15114347)
EFNA5 -> EPHB2 (ligand-receptor; PMID 15107857, 15114347)
EFNA5 -> EPHA5 (ligand-receptor; PMID 15114347)
EFNA5 -> EPHA4 (ligand-receptor; PMID 15114347)
EFNA5 -> EPHA7 (ligand-receptor; PMID 15114347)
EFNB1 -> EPHB6 (ligand-receptor; PMID 15114347)
EFNB1 -> EPHA2 (ligand-receptor)
EFNB1 -> EPHB2 (ligand-receptor; PMID 15114347)
EFNB1 -> EPHB3 (ligand-receptor; PMID 15114347)
EFNB1 -> EPHB4 (ligand-receptor; PMID 15114347)
EFNB1 -> EPHB1 (ligand-receptor; PMID 15114347)
EFNB1 -> EPHA4 (ligand-receptor; PMID 15114347)
EFNB3 -> EPHB6 (ligand-receptor; PMID 15114347)
EFNB3 -> EPHB2 (ligand-receptor; PMID 15114347)
EFNB3 -> EPHB3 (ligand-receptor; PMID 15114347)
EFNB3 -> EPHB4 (ligand-receptor; PMID 15114347)
EFNB3 -> EPHB1 (ligand-receptor; PMID 15114347)
EFNB3 -> EPHA4 (ligand-receptor; PMID 15114347)

Ligand-side genes: EFNA1 (Ephrin-A1); EFNA2 (Ephrin-A2); EFNA3 (Ephrin-A3); EFNA4 (Ephrin-A4); EFNA5 (Ephrin-A5); EFNB1 (Ephrin-B1); EFNB2 (Ephrin-B2); EFNB3 (Ephrin-B3)
Receptor genes: EPHA1 (Ephrin type-A receptor 1); EPHA2 (Ephrin type-A receptor 2); EPHA3 (Ephrin type-A receptor 3); EPHA4 (Ephrin type-A receptor 4); EPHA5 (Ephrin type-A receptor 5); EPHA7 (Ephrin type-A receptor 7); EPHA8 (Ephrin type-A receptor 8); EPHB1 (Ephrin type-B receptor 1); EPHB2 (Ephrin type-B receptor 2); EPHB3 (Ephrin type-B receptor 3); EPHB4 (Ephrin type-B receptor 4); EPHB6 (Ephrin type-B receptor 6)